AMP biosynthesis via de novo pathway in Desulfosudis oleivorans (strain DSM 6200 / JCM 39069 / Hxd3) (Desulfococcus oleovorans)

Class: Purine metabolism

Sub-pathway: AMP from IMP
Step 1 of 2: Adenylosuccinate synthetase, gene purA (Dole_2029), UniProt A8ZTF0, EC 6.3.4.4
  IMP + L-aspartate + GTP = N(6)-(1,2-dicarboxyethyl)-AMP + GDP + phosphate + 2 H(+) [RHEA:15753]
  Cofactors: Mg(2+)
  Location: Cytoplasm
  Evidence for the pathway: by sequence model
